Decrease, Fecundity leads to Decrease, Population growth rate
Key event relationship 1886, AOP-Wiki
Upstream event: Decrease, Fecundity
Downstream event: Decrease, Population growth rate

Part of:
- DNA methyltransferase inhibition leading to population decline (1) (AOP 336)
- DNA methyltransferase inhibition leading to population decline (2) (AOP 337)
- DNA methyltransferase inhibition leading to population decline (3) (AOP 338)
- Ionizing radiation leads to reduced reproduction in Eisenia fetida via reduced spermatogenesis and cocoon hatchability (AOP 444)